Curated chemical-gene interactions, Comparative Toxicogenomics Database (part 13 of 20)
Organism: Mus musculus

- [Air Pollutants results in increased abundance of [Ozone co-treated with the compound]] which results in increased expression of NME2 mRNA (PMID 34911549)
- [Air Pollutants results in increased abundance of [Ozone co-treated with the compound]] which results in increased expression of NME5 mRNA (PMID 34911549)
- [Air Pollutants results in increased abundance of [Ozone co-treated with the compound]] which results in increased expression of NME7 mRNA (PMID 34911549)
- [Air Pollutants results in increased abundance of [Ozone co-treated with the compound]] which results in decreased expression of NMNAT2 mRNA (PMID 34911549)
- [Air Pollutants results in increased abundance of [Ozone co-treated with the compound]] which results in increased expression of NMRAL1 mRNA (PMID 34911549)
- [Air Pollutants results in increased abundance of [Ozone co-treated with the compound]] which results in increased expression of NNAT mRNA (PMID 34911549)
- [Air Pollutants results in increased abundance of [Ozone co-treated with the compound]] which results in increased expression of NOC4L mRNA (PMID 34911549)
- [Air Pollutants results in increased abundance of [Ozone co-treated with the compound]] which results in decreased expression of NOD1 mRNA (PMID 34911549)
- [Air Pollutants results in increased abundance of [Ozone co-treated with the compound]] which results in decreased expression of NOD2 mRNA (PMID 34911549)
- [Air Pollutants results in increased abundance of [Ozone co-treated with the compound]] which results in increased expression of NOP56 mRNA (PMID 34911549)
- [Air Pollutants results in increased abundance of [Ozone co-treated with the compound]] which results in increased expression of NOP58 mRNA (PMID 34911549)
- [Air Pollutants results in increased abundance of [Ozone co-treated with the compound]] which results in decreased expression of NOS2 mRNA (PMID 34911549)
- [Air Pollutants results in increased abundance of [Ozone co-treated with the compound]] which results in decreased expression of NOSTRIN mRNA (PMID 34911549)
- [Air Pollutants results in increased abundance of [Ozone co-treated with the compound]] which results in decreased expression of NOTCH1 mRNA (PMID 34911549)
- [Air Pollutants results in increased abundance of [Ozone co-treated with the compound]] which results in decreased expression of NOTCH3 mRNA (PMID 34911549)
- [Air Pollutants results in increased abundance of [Ozone co-treated with the compound]] which results in decreased expression of NOTCH4 mRNA (PMID 34911549)
- [Air Pollutants results in increased abundance of [Ozone co-treated with the compound]] which results in decreased expression of NOTUM mRNA (PMID 34911549)
- [Air Pollutants results in increased abundance of [Ozone co-treated with the compound]] which results in decreased expression of NOVA2 mRNA (PMID 34911549)
- [Air Pollutants results in increased abundance of [Ozone co-treated with the compound]] which results in decreased expression of NOX4 mRNA (PMID 34911549)
- [Air Pollutants results in increased abundance of [Ozone co-treated with the compound]] which results in increased expression of NOXA1 mRNA (PMID 34911549)
- [Air Pollutants results in increased abundance of [Ozone co-treated with the compound]] which results in increased expression of NOXO1 mRNA (PMID 34911549)
- [Air Pollutants results in increased abundance of [Ozone co-treated with the compound]] which results in decreased expression of NPC1 mRNA (PMID 34911549)
- [Air Pollutants results in increased abundance of [Ozone co-treated with the compound]] which results in increased expression of NPC2 mRNA (PMID 34911549)
- [Air Pollutants results in increased abundance of [Ozone co-treated with the compound]] which results in decreased expression of NPEPL1 mRNA (PMID 34911549)
- [Air Pollutants results in increased abundance of [Ozone co-treated with the compound]] which results in increased expression of NPHP1 mRNA (PMID 34911549)
- [Air Pollutants results in increased abundance of [Ozone co-treated with the compound]] which results in increased expression of NPHP4 mRNA (PMID 34911549)
- [Air Pollutants results in increased abundance of [Ozone co-treated with the compound]] which results in increased expression of NPM3 mRNA (PMID 34911549)
- [Air Pollutants results in increased abundance of [Ozone co-treated with the compound]] which results in decreased expression of NPNT mRNA (PMID 34911549)
- [Air Pollutants results in increased abundance of [Ozone co-treated with the compound]] which results in decreased expression of NPR1 mRNA (PMID 34911549)
- [Air Pollutants results in increased abundance of [Ozone co-treated with the compound]] which results in decreased expression of NPR2 mRNA (PMID 34911549)
- [Air Pollutants results in increased abundance of [Ozone co-treated with the compound]] which results in decreased expression of NPR3 mRNA (PMID 34911549)
- [Air Pollutants results in increased abundance of [Ozone co-treated with the compound]] which results in decreased expression of NPTX1 mRNA (PMID 34911549)
- [Air Pollutants results in increased abundance of [Ozone co-treated with the compound]] which results in increased expression of NQO1 mRNA (PMID 34911549)
- [Air Pollutants results in increased abundance of [Ozone co-treated with the compound]] which results in decreased expression of NR1D1 mRNA (PMID 34911549)
- [Air Pollutants results in increased abundance of [Ozone co-treated with the compound]] which results in decreased expression of NR1H3 mRNA (PMID 34911549)
- [Air Pollutants results in increased abundance of [Ozone co-treated with the compound]] which results in decreased expression of NR4A1 mRNA (PMID 34911549)
- [Air Pollutants results in increased abundance of [Ozone co-treated with the compound]] which results in decreased expression of NR4A3 mRNA (PMID 34911549)
- [Air Pollutants results in increased abundance of the compound] which results in decreased expression of NRAP mRNA (PMID 34911549)
- [Air Pollutants results in increased abundance of the compound] which results in decreased expression of NRBP2 mRNA (PMID 34911549)
- [Air Pollutants results in increased abundance of [Ozone co-treated with the compound]] which affects the expression of NREP mRNA (PMID 34911549)
- [Air Pollutants results in increased abundance of [Ozone co-treated with the compound]] which results in decreased expression of NRG2 mRNA (PMID 34911549)
- [Air Pollutants results in increased abundance of [Ozone co-treated with the compound]] which results in increased expression of NRIP3 mRNA (PMID 34911549)
- [Air Pollutants results in increased abundance of [Ozone co-treated with the compound]] which results in increased expression of NRM mRNA (PMID 34911549)
- [Air Pollutants results in increased abundance of [Ozone co-treated with the compound]] which results in decreased expression of NRN1 mRNA (PMID 34911549)
- [Air Pollutants results in increased abundance of [Ozone co-treated with the compound]] which results in decreased expression of NRXN2 mRNA (PMID 34911549)
- [the compound results in increased abundance of Particulate Matter] which results in increased expression of NRXN3 mRNA (PMID 37981204)
- [Air Pollutants results in increased abundance of [Ozone co-treated with the compound]] which results in increased expression of NSD2 mRNA (PMID 34911549)
- [Air Pollutants results in increased abundance of [Ozone co-treated with the compound]] which results in decreased expression of NSG1 mRNA (PMID 34911549)
- [Air Pollutants results in increased abundance of [Ozone co-treated with the compound]] which results in decreased expression of NSG2 mRNA (PMID 34911549)
- [Air Pollutants results in increased abundance of [Ozone co-treated with the compound]] which results in increased expression of NSL1 mRNA (PMID 34911549)
- [Air Pollutants results in increased abundance of [Ozone co-treated with the compound]] which results in increased expression of NSMCE1 mRNA (PMID 34911549)
- [Air Pollutants results in increased abundance of [Ozone co-treated with the compound]] which results in increased expression of NSMCE2 mRNA (PMID 34911549)
- [Air Pollutants results in increased abundance of [Ozone co-treated with the compound]] which results in decreased expression of NSMF mRNA (PMID 34911549)
- [Air Pollutants results in increased abundance of [Ozone co-treated with the compound]] which results in decreased expression of NSUN5 mRNA (PMID 34911549)
- [Air Pollutants results in increased abundance of [Ozone co-treated with the compound]] which results in increased expression of NT5E mRNA (PMID 34911549)
- [Air Pollutants results in increased abundance of [Ozone co-treated with the compound]] which results in increased expression of NTM mRNA (PMID 34911549)
- [Air Pollutants results in increased abundance of [Ozone co-treated with the compound]] which results in decreased expression of NTN4 mRNA (PMID 34911549)
- [Air Pollutants results in increased abundance of [Ozone co-treated with the compound]] which results in decreased expression of NTNG2 mRNA (PMID 34911549)
- [Air Pollutants results in increased abundance of [Ozone co-treated with the compound]] which results in increased expression of NUBP2 mRNA (PMID 34911549)
- [Air Pollutants results in increased abundance of [Ozone co-treated with the compound]] which results in increased expression of NUDC mRNA (PMID 34911549)
- [Air Pollutants results in increased abundance of [Ozone co-treated with the compound]] which results in increased expression of NUDT1 mRNA (PMID 34911549)
- [Air Pollutants results in increased abundance of [Ozone co-treated with the compound]] which results in increased expression of NUDT10 mRNA (PMID 34911549)
- [Air Pollutants results in increased abundance of [Ozone co-treated with the compound]] which results in increased expression of NUDT11 mRNA (PMID 34911549)
- [Air Pollutants results in increased abundance of [Ozone co-treated with the compound]] which results in increased expression of NUDT5 mRNA (PMID 34911549)
- [Air Pollutants results in increased abundance of [Ozone co-treated with the compound]] which results in increased expression of NUDT8 mRNA (PMID 34911549)
- [Air Pollutants results in increased abundance of [Ozone co-treated with the compound]] which results in increased expression of NUF2 mRNA (PMID 34911549)
- [Air Pollutants results in increased abundance of [Ozone co-treated with the compound]] which results in decreased expression of NUMB mRNA (PMID 34911549)
- [Air Pollutants results in increased abundance of [Ozone co-treated with the compound]] which results in increased expression of NUP37 mRNA (PMID 34911549)
- [Air Pollutants results in increased abundance of [Ozone co-treated with the compound]] which results in increased expression of NUP43 mRNA (PMID 34911549)
- [Air Pollutants results in increased abundance of [Ozone co-treated with the compound]] which results in increased expression of NUP93 mRNA (PMID 34911549)
- [Air Pollutants results in increased abundance of [Ozone co-treated with the compound]] which results in increased expression of NUSAP1 mRNA (PMID 34911549)
- [Air Pollutants results in increased abundance of [Ozone co-treated with the compound]] which results in increased expression of NUTF2 mRNA (PMID 34911549)
- [Air Pollutants results in increased abundance of [Ozone co-treated with the compound]] which results in decreased expression of NXPE2 mRNA (PMID 34911549)
- [Air Pollutants results in increased abundance of [Ozone co-treated with the compound]] which results in decreased expression of NXPE3 mRNA (PMID 34911549)
- [Air Pollutants results in increased abundance of [Ozone co-treated with the compound]] which results in decreased expression of NXPH3 mRNA (PMID 34911549)
- [Air Pollutants results in increased abundance of [Ozone co-treated with the compound]] which results in decreased expression of NYNRIN mRNA (PMID 34911549)
- [Air Pollutants results in increased abundance of [Ozone co-treated with the compound]] which results in decreased expression of NYX mRNA (PMID 34911549)
- [Air Pollutants results in increased abundance of [Ozone co-treated with the compound]] which results in decreased expression of OAS1A mRNA (PMID 34911549)
- [Air Pollutants results in increased abundance of [Ozone co-treated with the compound]] which results in decreased expression of OAS2 mRNA (PMID 34911549)
- [Air Pollutants results in increased abundance of [Ozone co-treated with the compound]] which results in decreased expression of OAS3 mRNA (PMID 34911549)
- [Air Pollutants results in increased abundance of the compound] which results in increased expression of OAS3 mRNA (PMID 34911549)
- [Air Pollutants results in increased abundance of [Ozone co-treated with the compound]] which results in decreased expression of OASL2 mRNA (PMID 34911549)
- [the compound results in increased abundance of Particulate Matter] which results in increased expression of OBP1A mRNA (PMID 37981204)
- [the compound results in increased abundance of Particulate Matter] which results in increased expression of OBP2A mRNA (PMID 37981204)
- [Air Pollutants results in increased abundance of [Ozone co-treated with the compound]] which results in decreased expression of ODAD2 mRNA (PMID 34911549)
- [Air Pollutants results in increased abundance of [Ozone co-treated with the compound]] which results in increased expression of ODAD3 mRNA (PMID 34911549)
- [Air Pollutants results in increased abundance of [Ozone co-treated with the compound]] which results in increased expression of ODAD4 mRNA (PMID 34911549)
- [Air Pollutants results in increased abundance of [Ozone co-treated with the compound]] which results in increased expression of ODF2L mRNA (PMID 34911549)
- [Air Pollutants results in increased abundance of [Ozone co-treated with the compound]] which results in decreased expression of OGN mRNA (PMID 34911549)
- [Air Pollutants results in increased abundance of [Ozone co-treated with the compound]] which results in decreased expression of OGT mRNA (PMID 34911549)
- [Air Pollutants results in increased abundance of [Ozone co-treated with the compound]] which results in increased expression of OIP5 mRNA (PMID 34911549)
- [Air Pollutants results in increased abundance of [Ozone co-treated with the compound]] which results in increased expression of OLA1 mRNA (PMID 34911549)
- [Air Pollutants results in increased abundance of [Ozone co-treated with the compound]] which results in decreased expression of OLFML1 mRNA (PMID 34911549)
- [Air Pollutants results in increased abundance of [Ozone co-treated with the compound]] which results in increased expression of OLFML2B mRNA (PMID 34911549)
- [Air Pollutants results in increased abundance of [Ozone co-treated with the compound]] which results in increased expression of OLR1 mRNA (PMID 34911549)
- [Air Pollutants results in increased abundance of the compound] which results in increased expression of OLR1 mRNA (PMID 34911549)
- [Air Pollutants results in increased abundance of [Ozone co-treated with the compound]] which results in increased expression of OOEP mRNA (PMID 34911549)
- [Air Pollutants results in increased abundance of [Ozone co-treated with the compound]] which results in increased expression of OPHN1 mRNA (PMID 34911549)
- [Air Pollutants results in increased abundance of [Ozone co-treated with the compound]] which results in increased expression of ORC1 mRNA (PMID 34911549)
- [Air Pollutants results in increased abundance of [Ozone co-treated with the compound]] which results in increased expression of ORC6 mRNA (PMID 34911549)
- [Air Pollutants results in increased abundance of [Ozone co-treated with the compound]] which results in increased expression of ORM1 mRNA (PMID 34911549)
- [Air Pollutants results in increased abundance of [Ozone co-treated with the compound]] which results in increased expression of ORM2 mRNA (PMID 34911549)
- [Air Pollutants results in increased abundance of [Ozone co-treated with the compound]] which results in increased expression of OSCP1 mRNA (PMID 34911549)
- [Air Pollutants results in increased abundance of [Ozone co-treated with the compound]] which results in increased expression of OSGIN1 mRNA (PMID 34911549)
- [Air Pollutants results in increased abundance of [Ozone co-treated with the compound]] which results in increased expression of OSMR mRNA (PMID 34911549)
- [Air Pollutants results in increased abundance of [Ozone co-treated with the compound]] which results in decreased expression of OSTF1 mRNA (PMID 34911549)
- [Air Pollutants results in increased abundance of [Ozone co-treated with the compound]] which results in decreased expression of OTOP1 mRNA (PMID 34911549)
- [Air Pollutants results in increased abundance of [Ozone co-treated with the compound]] which results in decreased expression of P2RX6 mRNA (PMID 34911549)
- [Air Pollutants results in increased abundance of [Ozone co-treated with the compound]] which results in decreased expression of P2RX7 mRNA (PMID 34911549)
- [Air Pollutants results in increased abundance of [Ozone co-treated with the compound]] which results in increased expression of P2RY1 mRNA (PMID 34911549)
- [Air Pollutants results in increased abundance of [Ozone co-treated with the compound]] which results in decreased expression of P2RY10 mRNA (PMID 34911549)
- [Air Pollutants results in increased abundance of [Ozone co-treated with the compound]] which results in increased expression of P2RY13 mRNA (PMID 34911549)
- [Air Pollutants results in increased abundance of [Ozone co-treated with the compound]] which results in increased expression of P4HA3 mRNA (PMID 34911549)
- [Air Pollutants results in increased abundance of [Ozone co-treated with the compound]] which results in increased expression of P4HB mRNA (PMID 34911549)
- [Air Pollutants results in increased abundance of [Ozone co-treated with the compound]] which results in decreased expression of P4HTM mRNA (PMID 34911549)
- [Air Pollutants results in increased abundance of [Ozone co-treated with the compound]] which results in increased expression of PA2G4 mRNA (PMID 34911549)
- [Air Pollutants results in increased abundance of [Ozone co-treated with the compound]] which results in decreased expression of PACS1 mRNA (PMID 34911549)
- [Air Pollutants results in increased abundance of [Ozone co-treated with the compound]] which results in decreased expression of PADI4 mRNA (PMID 34911549)
- [Air Pollutants results in increased abundance of the compound] which results in increased expression of PADI4 mRNA (PMID 34911549)
- [Air Pollutants results in increased abundance of [Ozone co-treated with the compound]] which results in increased expression of PAFAH1B3 mRNA (PMID 34911549)
- [Air Pollutants results in increased abundance of [Ozone co-treated with the compound]] which results in decreased expression of PAG1 mRNA (PMID 34911549)
- [Air Pollutants results in increased abundance of [Ozone co-treated with the compound]] which results in decreased expression of PAGR1A mRNA (PMID 34911549)
- [Air Pollutants results in increased abundance of [Ozone co-treated with the compound]] which results in increased expression of PAK6 mRNA (PMID 34911549)
- [Air Pollutants results in increased abundance of [Ozone co-treated with the compound]] which results in decreased expression of PALM mRNA (PMID 34911549)
- [Air Pollutants results in increased abundance of [Ozone co-treated with the compound]] which results in increased expression of PALS2 mRNA (PMID 34911549)
- [Air Pollutants results in increased abundance of [Ozone co-treated with the compound]] which results in decreased expression of PAMR1 mRNA (PMID 34911549)
- [Air Pollutants results in increased abundance of [Ozone co-treated with the compound]] which results in increased expression of PAQR5 mRNA (PMID 34911549)
- [Air Pollutants results in increased abundance of [Ozone co-treated with the compound]] which results in decreased expression of PARD6A mRNA (PMID 34911549)
- [Air Pollutants results in increased abundance of [Ozone co-treated with the compound]] which results in decreased expression of PARD6G mRNA (PMID 34911549)
- [Air Pollutants results in increased abundance of [Ozone co-treated with the compound]] which results in decreased expression of PARP14 mRNA (PMID 34911549)
- [Air Pollutants results in increased abundance of [Ozone co-treated with the compound]] which results in decreased expression of PARP6 mRNA (PMID 34911549)
- [Air Pollutants results in increased abundance of [Ozone co-treated with the compound]] which results in increased expression of PARPBP mRNA (PMID 34911549)
- [Air Pollutants results in increased abundance of [Ozone co-treated with the compound]] which results in decreased expression of PARVB mRNA (PMID 34911549)
- [Air Pollutants results in increased abundance of the compound] which results in increased expression of PARVG mRNA (PMID 34911549)
- [Air Pollutants results in increased abundance of [Ozone co-treated with the compound]] which results in increased expression of PASK mRNA (PMID 34911549)
- [Air Pollutants results in increased abundance of [Ozone co-treated with the compound]] which results in decreased expression of PAX5 mRNA (PMID 34911549)
- [Air Pollutants results in increased abundance of [Ozone co-treated with the compound]] which results in increased expression of PBDC1 mRNA (PMID 34911549)
- [Air Pollutants results in increased abundance of [Ozone co-treated with the compound]] which results in increased expression of PBK mRNA (PMID 34911549)
- [Air Pollutants results in increased abundance of [Ozone co-treated with the compound]] which results in increased expression of PBP2 mRNA (PMID 34911549)
- [Air Pollutants results in increased abundance of [Ozone co-treated with the compound]] which results in increased expression of PBX4 mRNA (PMID 34911549)
- [Air Pollutants results in increased abundance of [Ozone co-treated with the compound]] which results in decreased expression of PCBP3 mRNA (PMID 34911549)
- [Air Pollutants results in increased abundance of [Ozone co-treated with the compound]] which results in decreased expression of PCDH1 mRNA (PMID 34911549)
- [Air Pollutants results in increased abundance of [Ozone co-treated with the compound]] which results in decreased expression of PCDH12 mRNA (PMID 34911549)
- [Air Pollutants results in increased abundance of [Ozone co-treated with the compound]] which results in decreased expression of PCDH17 mRNA (PMID 34911549)
- [Air Pollutants results in increased abundance of [Ozone co-treated with the compound]] which results in decreased expression of PCDH18 mRNA (PMID 34911549)
- [Air Pollutants results in increased abundance of [Ozone co-treated with the compound]] which results in decreased expression of PCDHAC2 mRNA (PMID 34911549)
- [Air Pollutants results in increased abundance of [Ozone co-treated with the compound]] which results in decreased expression of PCDHB22 mRNA (PMID 34911549)
- [Air Pollutants results in increased abundance of the compound] which results in decreased expression of PCDHB22 mRNA (PMID 34911549)
- [Air Pollutants results in increased abundance of [Ozone co-treated with the compound]] which results in decreased expression of PCDHGA4 mRNA (PMID 34911549)
- [Air Pollutants results in increased abundance of [Ozone co-treated with the compound]] which results in decreased expression of PCDHGA5 mRNA (PMID 34911549)
- [Air Pollutants results in increased abundance of the compound] which results in increased expression of PCDHGA5 mRNA (PMID 34911549)
- [Air Pollutants results in increased abundance of [Ozone co-treated with the compound]] which results in decreased expression of PCDHGA6 mRNA (PMID 34911549)
- [Air Pollutants results in increased abundance of [Ozone co-treated with the compound]] which results in decreased expression of PCDHGB2 mRNA (PMID 34911549)
- [Air Pollutants results in increased abundance of the compound] which results in decreased expression of PCDHGC4 mRNA (PMID 34911549)
- [Air Pollutants results in increased abundance of [Ozone co-treated with the compound]] which results in decreased expression of PCK1 mRNA (PMID 34911549)
- [Air Pollutants results in increased abundance of [Ozone co-treated with the compound]] which results in increased expression of PCK2 mRNA (PMID 34911549)
- [Air Pollutants results in increased abundance of [Ozone co-treated with the compound]] which results in increased expression of PCLAF mRNA (PMID 34911549)
- [the compound results in increased abundance of Particulate Matter] which results in increased expression of PCLO mRNA (PMID 37981204)
- [Air Pollutants results in increased abundance of [Ozone co-treated with the compound]] which results in increased expression of PCNA mRNA (PMID 34911549)
- [Air Pollutants results in increased abundance of [Ozone co-treated with the compound]] which results in decreased expression of PCNX1 mRNA (PMID 34911549)
- [Air Pollutants results in increased abundance of [Ozone co-treated with the compound]] which results in decreased expression of PCNX3 mRNA (PMID 34911549)
- [Air Pollutants results in increased abundance of [Ozone co-treated with the compound]] which results in decreased expression of PCOLCE2 mRNA (PMID 34911549)
- [Air Pollutants results in increased abundance of [Ozone co-treated with the compound]] which results in decreased expression of PCP4L1 mRNA (PMID 34911549)
- [Air Pollutants results in increased abundance of [Ozone co-treated with the compound]] which results in decreased expression of PDCD4 mRNA (PMID 34911549)
- [Air Pollutants results in increased abundance of [Ozone co-treated with the compound]] which results in decreased expression of PDE3A mRNA (PMID 34911549)
- [Air Pollutants results in increased abundance of [Ozone co-treated with the compound]] which results in decreased expression of PDE4C mRNA (PMID 34911549)
- [the compound results in increased abundance of Particulate Matter] which results in increased expression of PDE4D mRNA (PMID 37981204)
- [Air Pollutants results in increased abundance of [Ozone co-treated with the compound]] which results in decreased expression of PDE5A mRNA (PMID 34911549)
- [Air Pollutants results in increased abundance of [Ozone co-treated with the compound]] which results in decreased expression of PDE7B mRNA (PMID 34911549)
- [Air Pollutants results in increased abundance of [Ozone co-treated with the compound]] which results in decreased expression of PDE8B mRNA (PMID 34911549)
- [Air Pollutants results in increased abundance of [Ozone co-treated with the compound]] which results in decreased expression of PDE9A mRNA (PMID 34911549)
- [Air Pollutants results in increased abundance of [Ozone co-treated with the compound]] which results in decreased expression of PDGFD mRNA (PMID 34911549)
- [Air Pollutants results in increased abundance of [Ozone co-treated with the compound]] which results in decreased expression of PDGFRA mRNA (PMID 34911549)
- [Air Pollutants results in increased abundance of [Ozone co-treated with the compound]] which results in decreased expression of PDGFRB mRNA (PMID 34911549)
- [Air Pollutants results in increased abundance of [Ozone co-treated with the compound]] which results in decreased expression of PDK2 mRNA (PMID 34911549)
- [Air Pollutants results in increased abundance of [Ozone co-treated with the compound]] which results in increased expression of PDK3 mRNA (PMID 34911549)
- [Air Pollutants results in increased abundance of [Ozone co-treated with the compound]] which results in decreased expression of PDK4 mRNA (PMID 34911549)
- [Air Pollutants results in increased abundance of [Ozone co-treated with the compound]] which results in increased expression of PDSS1 mRNA (PMID 34911549)
- [Air Pollutants results in increased abundance of [Ozone co-treated with the compound]] which results in decreased expression of PDZD2 mRNA (PMID 34911549)
- [Air Pollutants results in increased abundance of [Ozone co-treated with the compound]] which results in decreased expression of PEAR1 mRNA (PMID 34911549)
- [Air Pollutants results in increased abundance of [Ozone co-treated with the compound]] which results in increased expression of PEBP1 mRNA (PMID 34911549)
- [Air Pollutants results in increased abundance of [Ozone co-treated with the compound]] which results in decreased expression of PECAM1 mRNA (PMID 34911549)
- [Air Pollutants results in increased abundance of [Ozone co-treated with the compound]] which results in decreased expression of PEG3 mRNA (PMID 34911549)
- [Air Pollutants results in increased abundance of [Ozone co-treated with the compound]] which results in increased expression of PEPD mRNA (PMID 34911549)
- [Air Pollutants results in increased abundance of [Ozone co-treated with the compound]] which results in decreased expression of PER1 mRNA (PMID 34911549)
- [Air Pollutants results in increased abundance of [Ozone co-treated with the compound]] which results in increased expression of PER2 mRNA (PMID 34911549)
- [Air Pollutants results in increased abundance of [Ozone co-treated with the compound]] which results in decreased expression of PERM1 mRNA (PMID 34911549)
- [Air Pollutants results in increased abundance of [Ozone co-treated with the compound]] which results in increased expression of PERP mRNA (PMID 34911549)
- [Air Pollutants results in increased abundance of [Ozone co-treated with the compound]] which results in increased expression of PFDN1 mRNA (PMID 34911549)

Compound: Soot (MeSH D053260)
